an L-cysteinyl-[PCP2 domain within HctE NRPS] (cpd48701) in ModelSEED biochemistry

formula C17H32N4O9PR2S2, charge 1; SMILES *[NH2+][C@@H](COP(=O)([O-])OCC(C)(C)[C@@H](O)C(=O)NCCC(=O)NCCSC(=O)[C@@H]([NH3+])CS)C(*)=O

MetaCyc Cys-HctE-PCP2

Formed in:
- ATP + L-Cysteine + a holo PCP2 domain within [HctE NRPS] <=> PPi + AMP + an L-cysteinyl-[PCP2 domain within HctE NRPS] (rxn58279)
Consumed in:
- FMN + an L-cysteinyl-[PCP2 domain within HctE NRPS] + 2-[(7,7-dichloro-3-hydroxy-2-methyloctanoyl)oxy]-3-hydroxy-3-methylbutanoyl-[PCP1 domain within HctE NRPS] <=> H2O + H+ + FMNH2 + a holo PCP1 domain within [HctE NRPS] + hectochlorin intermediate-[HctE NRPS] (rxn57640)